Text mining of the figure suggests these Homo sapiens genes: HMGB1, TLR4, TGFBR2, MYD88, TRAF6, TGFBR1, IRF3
Text mining of the figure suggests these Mus musculus genes: Hmgb1, Tlr4, Tgfbr2, Myd88, Traf6, Tgfbr1, Irf3, Smad2, Smad3, Smad4

Caption: Summary of three key signaling cascades that may mediate the link between inflammation and epileptogenesis. HMGB1, IL-1β, TGF-β, and serum albumin have varied release mechanisms from multiple cell types in order to activate their signaling pathways. After injury, HMGB1 may be passively released from necrotic neurons to the extracellular space, or released actively from activated microglia and astrocytes. HMGB1 can bind to multiple receptors on many different cell types, such as TLR4, which can activate MyD88 independent pathways such as the phosphorylation of interferon regulatory transcription factor 3 (IRF3) leading to the transcription and release of interferons-α and -β, as well as other interferon-induced genes. HMGB1-TLR4 can also activate NF-κB signaling both directly or via TNF receptor-associated factor 6 (TRAF6). This can lead to a rapid nuclear transcription of various immune-related processes, as reviewed elsewhere []. Caspase-1 mediates cleavage of inactive pro-IL-1β to active IL-1β, allowing for its relocation into the extracellular space, where IL-1β can bind to IL-1R1 either directly or in complex with HMGB1. The IL-1β/IL-1R1 complex can then induce NF-κB signaling via TRAF6 or activate MyD88-dependent MAPK signaling, which has been linked to the production of various neurotoxic molecules. TGF-β is released in an inactive form from cells and binds to the extracellular matrix. Proteases, released after injury, cleave the inactive protein to active TGF-β, which is able to bind to the two TGF-β receptors. Mechanical breakdown of the BBB allows serum albumin into the extracellular space, where it can also bind to TGF-β receptor1 and receptor2, which signal via Smad complex proteins or MAPK signaling pathways, respectively, to regulate the immune response. This pathway has also been implicated in post-translational changes to a variety of voltage-dependent ion channels implicated in changes to neuronal excitability []
Paper: Inflammation in epileptogenesis after traumatic brain injury. Kyria M. Webster, et al. J Neuroinflammation. 2017;14:10. PMC5237206, F2
Pathway figure: Summary of three key signaling cascades that may mediate the link between inflammation and epileptogenesis
